MNXR105129: 2 keto 4 methylthiobutyrate transamination

Reaction: L-aspartate + 4-methylsulfanyl-2-oxobutanoate = oxaloacetate + L-methionine
Mass and charge balanced.

The same reaction in each source database:
- BiGG UNK5 (2 keto 4 methylthiobutyrate transamination): L-Methionine + Oxaloacetate = L-Aspartate + 2-keto-4-methylthiobutyrate
- ModelSEED rxn09950 (2-keto-4-methylthiobutyrate transamination; UNK5): L-Aspartate + 4-methylthio 2-oxobutyrate = Oxaloacetate + L-Methionine
